S 16118
organism not stated, Comparative Toxicogenomics Database, MeSH C094195

Interactions in context:
- S 16118 binds to and results in decreased activity of BDKRB2 protein (PMID 12542457)
